Organism: Solanum lycopersicum (Tomato) (Lycopersicon esculentum)

Sub-pathway: betaine from betaine aldehyde
Step 1 of 1: Aminoaldehyde dehydrogenase 1, gene AMADH1 (Solyc06g071290), UniProt Q56R04, EC 1.2.1.-, 1.2.1.47, 1.2.1.19, 1.2.1.8, 1.2.1.54
  4-aminobutanal + NAD(+) + H2O => 4-aminobutanoate + NADH + 2 H(+) [RHEA:19105] PMID:23408433
  3-aminopropanal + NAD(+) + H2O => beta-alanine + NADH + 2 H(+) [RHEA:30695] PMID:23408433
  4-(trimethylamino)butanal + NAD(+) + H2O => 4-(trimethylamino)butanoate + NADH + 2 H(+) [RHEA:17985] PMID:23408433
  4-guanidinobutanal + NAD(+) + H2O => 4-guanidinobutanoate + NADH + 2 H(+) [RHEA:14381] PMID:23408433
  betaine aldehyde + NAD(+) + H2O => glycine betaine + NADH + 2 H(+) [RHEA:15305] PMID:23408433
  Evidence for the pathway: curator inference
Step 1 of 1: Aminoaldehyde dehydrogenase 2, gene AMADH2 (Solyc03g113800), UniProt B6ECN9, EC 1.2.1.-, 1.2.1.47, 1.2.1.19, 1.2.1.54
  4-aminobutanal + NAD(+) + H2O => 4-aminobutanoate + NADH + 2 H(+) [RHEA:19105] PMID:23408433
  3-aminopropanal + NAD(+) + H2O => beta-alanine + NADH + 2 H(+) [RHEA:30695] PMID:23408433
  4-(trimethylamino)butanal + NAD(+) + H2O => 4-(trimethylamino)butanoate + NADH + 2 H(+) [RHEA:17985] PMID:23408433
  4-guanidinobutanal + NAD(+) + H2O => 4-guanidinobutanoate + NADH + 2 H(+) [RHEA:14381] PMID:23408433
  Function: Dehydrogenase that catalyzes the oxidation of several aminoaldehydes (PubMed:23408433). Metabolizes and detoxifies aldehyde products of polyamine degradation to non-toxic amino acids (Probable). Catalyzes the oxidation of 4-aminobutanal and 3-aminopropanal to 4-aminobutanoate and beta-alanine, respectively (PubMed:23408433). Catalyzes the oxidation of 4-(trimethylamino)butanal and 4-guanidinobutanal to 4-trimethylammoniobutanoate and 4-guanidinobutanoate, respectively (PubMed:23408433).
  Evidence for the pathway: curator inference

Pathway: betaine biosynthesis via choline pathway (amine and polyamine biosynthesis) in Solanum lycopersicum (Tomato) (Lycopersicon esculentum).
